Possible Homo sapiens genes, matched automatically to the figure's text: PRKAA2, TP53, PRKAG3, PRKAG1, PRKAG2, PRKAA1, GPR162, PRKAB2, PRKAB1

Caption: Figure 7. In mammalian cells AMPK mediates a G2/M checkpoint in response to genomic stress. During cell division, activated AMPK associates with the mitotic apparatus in spindle fibers in prophase, the centrosomes in metaphase, mitotic spindle in anaphase, and the cleavage furrow in telophase. However, this association is not necessary for the progression of the cell cycle and mitosis in untreated cells, and AMPK may simply be a passenger molecule. AMPK modulates mitotic progression in cells undergoing genomic stress.
Paper: AMP-activated protein kinase (AMPK) beyond metabolism. Toran Sanli, et al. Cancer Biol Ther. 2014 Feb 1;15(2):156-169. PMC3928130, F7
Pathway figure: AMP-activated protein kinase (AMPK) beyond metabolism
